Cacng1 (MGI:MGI:1206582)
GO-CAM causal activity model. Organism: Mus musculus.

Annotated activities:
- Cacng1 acts causally upstream of or within calcium ion transmembrane transport (occurs in skeletal muscle tissue) [mutant phenotype: PMID 15504904]
- Cacng1 acts causally upstream of or within calcium ion transmembrane transport (occurs in skeletal muscle tissue; occurs in myotube) [mutant phenotype: PMID 10799530]
- Cacng1 acts causally upstream of or within sarcoplasmic reticulum calcium ion transport (occurs in skeletal muscle tissue) [mutant phenotype: PMID 15504904]
- Cacng1 has voltage-gated calcium channel activity; occurs in myotube; occurs in skeletal muscle tissue [mutant phenotype: PMID 10799530]
- Cacng1 has voltage-gated calcium channel activity; occurs in skeletal muscle tissue [mutant phenotype: PMID 15504904]